CMP-3-deoxy-D-manno-octulosonate biosynthesis in Shigella sonnei (strain Ss046)

Class: Nucleotide-sugar biosynthesis

Sub-pathway: CMP-3-deoxy-D-manno-octulosonate from 3-deoxy-D-manno-octulosonate and CTP
Step 1 of 1: 3-deoxy-manno-octulosonate cytidylyltransferase, gene kdsB (SSON_0920), UniProt Q3Z3K3, EC 2.7.7.38
  3-deoxy-alpha-D-manno-oct-2-ulosonate + CTP = CMP-3-deoxy-beta-D-manno-octulosonate + diphosphate [RHEA:23448]
  Location: Cytoplasm
  Evidence for the pathway: by sequence model
